Pathway: S-adenosyl-L-methionine biosynthesis
Organism: Medicago sativa subsp. falcata (Sickle medic) (Medicago falcata)

Class: Amino-acid biosynthesis

Sub-pathway: S-adenosyl-L-methionine from L-methionine
Step 1 of 1: S-adenosylmethionine synthase, gene SAMS, UniProt A4ULF8, EC 2.5.1.6
  L-methionine + ATP + H2O = S-adenosyl-L-methionine + phosphate + diphosphate [RHEA:21080]
  Cofactors: Mn(2+), Mg(2+), Co(2+), K(+)
  Location: Cytoplasm
  Evidence for the pathway: by similarity
